LCE5A (Homo sapiens): relations recorded in Comparative Toxicogenomics Database

LCE5A is affected by Lactic Acid [PMID 30851411]; Resveratrol [PMID 23557933]; aflatoxin B1 [PMID 22100608]; benzo[a]pyrene [PMID 27901495].